ethyl pyruvate
Equus caballus, Comparative Toxicogenomics Database, MeSH C046522

Interactions in context:
- ethyl pyruvate inhibits the reaction [Lipopolysaccharides results in increased expression of CXCL8 mRNA] (PMID 21419499)
- ethyl pyruvate inhibits the reaction [Lipopolysaccharides results in increased expression of PTGS2 mRNA] (PMID 21419499)
- ethyl pyruvate inhibits the reaction [Lipopolysaccharides results in increased expression of TNF mRNA] (PMID 21419499)
